Tryptophan Metabolism
Source: PathBank, through Pathway Commons. Organism: Homo sapiens.
Genes (18): AADAT, AANAT, ACMSD, AFMID, ALDH2, ASMT, CAT, CYP1A1, DDC, HAAO, IDO1, INMT, KMO, KYNU, TDO2, TPH1, WARS1, WARS2
Small molecules (46): (5-hydroxyindol-3-yl)acetaldehyde; (5-hydroxyindol-3-yl)acetic acid; 2-aminomuconic 6-semialdehyde; 2-oxoglutaric acid; 3-hydroxy-L-kynurenine; 3-hydroxyanthranilic acid; 4-(2-amino-3-hydroxyphenyl)-2,4-dioxobutanoic acid; 4-(2-aminophenyl)-2,4-dioxobutanoic acid; 4a-hydroxytetrahydrobiopterin; 5,6,7,8-tetrahydrobiopterin; 5-hydroxy-L-tryptophan; 5-hydroxy-N-formylkynurenine; 5-hydroxykynurenamine; 5-hydroxykynurenine; 5-methoxyindole-3-acetic acid; 6-Hydroxymelatonin; Acetyl-N-formyl-5-methoxykynurenamine; Cinnavalininate; Coenzyme A; L-alanine; L-glutamic acid; L-kynurenine; L-tryptophan; N-acetylserotonin; N-formylanthranilic acid; N-formylkynurenine; N-methylserotonin; N-methyltryptamine; S-adenosyl-L-homocysteine; S-adenosyl-L-methionine; Youbetaoufene B3; acetyl-CoA; adenosine 5'-monophosphate; anthranilic acid; cis,cis-2-amino-3-(3-oxoprop-1-enyl)but-2-enedioic acid; formic acid; formyl-5-hydroxykynurenamine; hydrogen peroxide; indol-3-ylacetaldehyde; indole-3-acetic acid; kynurenic acid; melatonin; quinoline-4,6-diol; quinolinic acid; serotonin; tryptamine
The pairs below are inferred automatically from reactions and complexes. Any citations are for those, not for the pair itself.

Binary relations derived from the pathway's reactions:
AANAT catalyses a step that precedes the step catalysed by ASMT [PMID 7989373, 8397829, 8661026, 10722724, 20688166].
AFMID catalyses a step that precedes the step catalysed by AADAT [PMID 18620547]; DDC; KMO [PMID 9237672, 10672018, 12007602]; KYNU [PMID 9180257].
ALDH2 catalyses a step that precedes the step catalysed by ASMT.
ASMT catalyses a step that precedes the step catalysed by CYP1A1; IDO1 [PMID 4814344, 8397829].
DDC catalyses a step that precedes the step catalysed by INMT, KMO.
HAAO catalyses a step that precedes the step catalysed by ACMSD [PMID 7514594, 12007609, 12140278, 17288562].
IDO1 catalyses a step that precedes the step catalysed by AFMID [PMID 26687, 1907934, 8666386, 11469796, 12007602, 12766158 and 3 more]; KYNU.
KMO catalyses a step that precedes the step catalysed by AADAT [PMID 9237672, 10672018, 18620547]; ALDH2; KYNU [PMID 9180257, 9237672, 10672018].
KYNU catalyses a step that precedes the step catalysed by AFMID, CAT; HAAO [PMID 7514594, 9180257, 12007609].
TDO2 catalyses a step that precedes the step catalysed by AFMID [PMID 26687, 1907934, 8666386, 11469796, 12007602, 16477023 and 3 more]; KYNU [PMID 8666386].
TPH1 catalyses a step that precedes the step catalysed by IDO1 [PMID 10564724, 10727395, 12379098].
acetyl-CoA is consumed under control of AANAT.
5,6,7,8-tetrahydrobiopterin is consumed under control of TPH1 [PMID 10727395, 10872454, 12379098, 12511643].
S-adenosyl-L-methionine is consumed under control of ASMT [PMID 7989373, 8397829, 8574683]; INMT.
3-hydroxyanthranilic acid is consumed under control of CAT; HAAO [PMID 7514594].
tryptamine is consumed under control of INMT, KMO.
melatonin is consumed under control of CYP1A1 [PMID 15616152]; IDO1 [PMID 4814344].
L-tryptophan is consumed under control of DDC, IDO1, WARS1, WARS2; TDO2 [PMID 8666386]; TPH1 [PMID 10727395, 12379098].
L-kynurenine is consumed under control of AADAT [PMID 13069505, 18056995]; KMO [PMID 9237672, 10672018]; KYNU [PMID 9180257].
3-hydroxy-L-kynurenine is consumed under control of AADAT; KYNU [PMID 9180257].
N-acetylserotonin is consumed under control of ASMT [PMID 7989373, 8397829, 20688166].
5-hydroxy-L-tryptophan is consumed under control of IDO1 [PMID 10564724].
indol-3-ylacetaldehyde is consumed under control of ALDH2 [PMID 6377948, 18983992, 18983993].
N-formylkynurenine is consumed under control of AFMID [PMID 12007602]; KYNU.
Each of 5-hydroxy-N-formylkynurenine, N-formylanthranilic acid is consumed under control of AFMID.
5-hydroxykynurenine is consumed under control of DDC.
(5-hydroxyindol-3-yl)acetic acid is consumed under control of ASMT [PMID 7989373, 8397829, 8574683].
5-hydroxykynurenamine is consumed under control of KMO.
serotonin is consumed under control of AANAT, IDO1, INMT, KMO.
2-oxoglutaric acid is consumed under control of AADAT.
(5-hydroxyindol-3-yl)acetaldehyde is consumed under control of ALDH2 [PMID 3526948, 8778744, 11306106, 17010132].
cis,cis-2-amino-3-(3-oxoprop-1-enyl)but-2-enedioic acid is consumed under control of ACMSD.
acetyl-CoA is used to produce Coenzyme A, N-acetylserotonin.
5,6,7,8-tetrahydrobiopterin is used to produce 4a-hydroxytetrahydrobiopterin [PMID 2575455, 8101641, 8889590, 9450897, 9642259, 9920892 and 5 more]; 5-hydroxy-L-tryptophan [PMID 10727395, 12379098].
S-adenosyl-L-methionine is used to produce S-adenosyl-L-homocysteine [PMID 1528988, 1594447, 1847521, 1965190, 2001229, 2403362 and 29 more]; melatonin [PMID 8397829]; N-methylserotonin, N-methyltryptamine; 5-methoxyindole-3-acetic acid [PMID 7989373, 8397829, 8574683].
3-hydroxyanthranilic acid is used to produce Cinnavalininate, cis,cis-2-amino-3-(3-oxoprop-1-enyl)but-2-enedioic acid.
tryptamine is used to produce N-methyltryptamine, S-adenosyl-L-homocysteine, indol-3-ylacetaldehyde.
melatonin is used to produce 6-Hydroxymelatonin, Acetyl-N-formyl-5-methoxykynurenamine.
L-tryptophan is used to produce 4a-hydroxytetrahydrobiopterin, 5-hydroxy-L-tryptophan [PMID 10727395, 12379098]; adenosine 5'-monophosphate [PMID 911815, 1874447, 1998498, 2176490, 2785919, 3170595 and 23 more]; N-formylkynurenine, tryptamine.
L-kynurenine is used to produce L-glutamic acid, anthranilic acid; L-alanine [PMID 9180257]; 3-hydroxy-L-kynurenine [PMID 9237672, 10672018]; 4-(2-aminophenyl)-2,4-dioxobutanoic acid [PMID 7883047, 8294935, 13069505, 15364907, 16376499, 18056995 and 1 more].
3-hydroxy-L-kynurenine is used to produce 3-hydroxyanthranilic acid, L-alanine [PMID 9180257]; L-glutamic acid; 4-(2-amino-3-hydroxyphenyl)-2,4-dioxobutanoic acid [PMID 13357462].
4-(2-aminophenyl)-2,4-dioxobutanoic acid is used to produce kynurenic acid [PMID 13069505].
N-acetylserotonin is used to produce S-adenosyl-L-homocysteine [PMID 8397829]; melatonin [PMID 7989373, 8397829].
5-hydroxy-L-tryptophan is used to produce 5-hydroxy-N-formylkynurenine [PMID 10564724]; serotonin.
indol-3-ylacetaldehyde is used to produce indole-3-acetic acid.
N-formylkynurenine is used to produce L-kynurenine [PMID 12007602]; L-alanine, N-formylanthranilic acid, formic acid.
5-hydroxy-N-formylkynurenine is used to produce 5-hydroxykynurenine, formic acid.
5-hydroxykynurenine is used to produce 5-hydroxykynurenamine.
4-(2-amino-3-hydroxyphenyl)-2,4-dioxobutanoic acid is used to produce Youbetaoufene B3.
(5-hydroxyindol-3-yl)acetic acid is used to produce 5-methoxyindole-3-acetic acid, S-adenosyl-L-homocysteine [PMID 7989373, 8397829, 8574683].
5-hydroxykynurenamine is used to produce quinoline-4,6-diol [PMID 8920635, 9653080, 15035803].
serotonin is used to produce (5-hydroxyindol-3-yl)acetaldehyde, Coenzyme A, N-acetylserotonin, N-methylserotonin, S-adenosyl-L-homocysteine, formyl-5-hydroxykynurenamine.
2-oxoglutaric acid is used to produce 4-(2-amino-3-hydroxyphenyl)-2,4-dioxobutanoic acid, 4-(2-aminophenyl)-2,4-dioxobutanoic acid, L-glutamic acid.
N-formylanthranilic acid is used to produce anthranilic acid, formic acid.
(5-hydroxyindol-3-yl)acetaldehyde is used to produce hydrogen peroxide [PMID 11306106]; (5-hydroxyindol-3-yl)acetic acid [PMID 8155713, 8605195, 8778744, 11306106, 17010132].
cis,cis-2-amino-3-(3-oxoprop-1-enyl)but-2-enedioic acid is used to produce 2-aminomuconic 6-semialdehyde, quinolinic acid.
AADAT controls production of 4-(2-amino-3-hydroxyphenyl)-2,4-dioxobutanoic acid, L-glutamic acid; 4-(2-aminophenyl)-2,4-dioxobutanoic acid [PMID 13069505, 18056995].
AANAT controls production of Coenzyme A; N-acetylserotonin [PMID 8661026, 10722724].
ACMSD controls production of 2-aminomuconic 6-semialdehyde.
AFMID controls production of L-kynurenine [PMID 12007602]; 5-hydroxykynurenine, anthranilic acid, formic acid.
ALDH2 controls production of indole-3-acetic acid; (5-hydroxyindol-3-yl)acetic acid [PMID 8778744, 11306106, 17010132].
ASMT controls production of 5-methoxyindole-3-acetic acid, S-adenosyl-L-homocysteine [PMID 7989373, 8397829, 8574683]; melatonin [PMID 7989373, 8397829, 20688166].
CAT controls production of Cinnavalininate.
CYP1A1 controls production of 6-Hydroxymelatonin.
DDC controls production of 5-hydroxykynurenamine, tryptamine.
HAAO controls production of cis,cis-2-amino-3-(3-oxoprop-1-enyl)but-2-enedioic acid.
IDO1 controls production of Acetyl-N-formyl-5-methoxykynurenamine; N-formylkynurenine [PMID 26687, 1907934, 8666386, 11469796, 16477023, 17671174]; 5-hydroxy-N-formylkynurenine [PMID 10564724]; formyl-5-hydroxykynurenamine [PMID 1061163].
INMT controls production of N-methylserotonin, N-methyltryptamine, S-adenosyl-L-homocysteine.
KMO controls production of 3-hydroxy-L-kynurenine [PMID 9237672, 10672018]; (5-hydroxyindol-3-yl)acetaldehyde, indol-3-ylacetaldehyde, quinoline-4,6-diol.
KYNU controls production of 3-hydroxyanthranilic acid, L-alanine [PMID 9180257]; N-formylanthranilic acid, anthranilic acid.
TDO2 controls production of N-formylkynurenine [PMID 26687, 1907934, 8666386, 11469796, 16477023, 17671174].
TPH1 controls production of 4a-hydroxytetrahydrobiopterin [PMID 10727395, 10872454, 12379098, 12511643]; 5-hydroxy-L-tryptophan [PMID 10727395, 12379098].
Each of WARS1, WARS2 controls production of adenosine 5'-monophosphate.
acetyl-CoA reacts with serotonin.
5,6,7,8-tetrahydrobiopterin reacts with L-tryptophan [PMID 10727395, 12379098].
S-adenosyl-L-methionine reacts with serotonin, tryptamine; N-acetylserotonin [PMID 8397829]; (5-hydroxyindol-3-yl)acetic acid [PMID 7989373, 8397829, 8574683].
Each of L-kynurenine, 3-hydroxy-L-kynurenine reacts with 2-oxoglutaric acid.